Oxo-glutarate-dehydrogenase-lipoyl (cpd27765) in ModelSEED biochemistry

formula C15H27N2O2R2S2, charge 1; SMILES *CC(=O)[C@H](CCCCNC(=O)CCCC[C@H]1CCSS1)[NH2+]*

Synonyms: a [2-oxoglutarate dehydrogenase E2 protein] N6-lipoyl-L-lysine

MetaCyc Oxo-glutarate-dehydrogenase-lipoyl

Formed in:
- NAD + Oxo-glutarate-dehydrogenase-DH-lipoyl <=> NADH + H+ + Oxo-glutarate-dehydrogenase-lipoyl (rxn24411, EC 1.8.1.4)
- NAD + Pyruvate-dehydrogenase-dihydrolipoate <=> NADH + H+ + Oxo-glutarate-dehydrogenase-lipoyl (rxn37575, EC 1.8.1.4)
- NAD + BCAA-dehydrogenase-DH-lipoyl <=> NADH + H+ + Oxo-glutarate-dehydrogenase-lipoyl (rxn37652, EC 1.8.1.4)
- 2 S-Adenosyl-L-methionine + 2 Reduced-2Fe-2S-Ferredoxins + 2 Sulfurated-Sulfur-Acceptors + a-2-oxoglutarate-dehydrogenase-E2-protei <=> 2 L-Methionine + 2 H+ + 2 5'-Deoxyadenosine + 2 Oxidized-2Fe-2S-Ferredoxins + Oxo-glutarate-dehydrogenase-lipoyl + 2 Unsulfurated-Sulfur-Acceptors (rxn43697)
Consumed in:
- 2-Oxoglutarate + H+ + Oxo-glutarate-dehydrogenase-lipoyl <=> CO2 + Oxo-glutarate-dehydro-suc-DH-lipoyl (rxn17746, EC 1.2.4.2)